Epithelial cell signaling in Helicobacter pylori infection
Signed signalling graph, receptors to effectors. Organism: Homo sapiens.
Genes (56): ADAM10, ADAM17, ATP6AP1, ATP6V0A1, ATP6V0A2, ATP6V0A4, ATP6V0B, ATP6V0C, ATP6V0D1, ATP6V0D2, ATP6V0E1, ATP6V0E2, ATP6V1A, ATP6V1B1, ATP6V1B2, ATP6V1C1, ATP6V1C2, ATP6V1D, ATP6V1E1, ATP6V1E2, ATP6V1F, ATP6V1G1, ATP6V1G2, ATP6V1G3, ATP6V1H, CCL5, CHUK, CSK, CXCL1, CXCL8, CXCR1, CXCR2, EGFR, GIT1, HBEGF, IKBKB, IKBKG, JUN, LYN, MAP2K4, MAP3K14, MAPK10, MAPK11, MAPK12, MAPK13, MAPK14, MAPK8, MAPK9, NFKB1, NFKBIA, NOD1, PAK1, PTPRZ1, RELA, SRC, TCIRG1

PAK1 activates (+) MAP3K14; MAP2K4
MAP2K4 activates (+) MAPK8
MAPK8 (any of MAPK8, MAPK9, MAPK10) activates (+) JUN
JUN activates (+) CXCL1; CXCL8
MAP3K14 activates (+) CHUK IKBKG IKBKB
CHUK IKBKG IKBKB activates (+) NFKBIA
NFKBIA activates (+) NFKB1
MAPK14 (any of MAPK14, MAPK11, MAPK13, MAPK12) activates (+) CXCL1; CXCL8
TCIRG1 (any of TCIRG1, ATP6V1G3, ATP6V0E2, ATP6V0A2, ATP6V0D2, ATP6V1C2, ATP6V0A4, ATP6V1D, ATP6V1H, ATP6V1A, ATP6V1B1, ATP6V1B2, ATP6V0C, ATP6V1C1, ATP6V1E1, ATP6V0B, ATP6V1G2, ATP6V0A1, ATP6AP1, ATP6V0E1, ATP6V1E2, ATP6V0D1, ATP6V1F, ATP6V1G1) activates (+) hydron
ADAM17 activates (+) HBEGF
CXCL8 activates (+) CXCR1
CXCR1 (any of CXCR1, CXCR2) activates (+) ADAM10
ADAM10 activates (+) HBEGF
HBEGF activates (+) EGFR
CSK inhibits (-) LYN
LYN (any of LYN, SRC) activates (+) Inflammatory response / Host-virus interaction
PTPRZ1 activates (+) GIT1
NOD1 activates (+) NFKB1
NFKB1 (any of NFKB1, RELA) activates (+) CCL5; CXCL1; CXCL8
CXCL8 activates (+) Inflammatory response
CXCL1 activates (+) Inflammatory response
CCL5 activates (+) Inflammatory response